# Module M56.2: regulation of transcription, DNA-templated

Organism: Escherichia coli str. K-12 substr. MG1655
Source: Abasy Atlas
Method: natural decomposition of the regulatory network into locally independent modules

Genes:
- HipAB
- MazE-MazF
- hipA: serine/threonine kinase HipA
- hipB: HipB
- mazE: MazE antitoxin of the MazF-MazE toxin-antitoxin system
- mazF: MazF toxin of the MazF-MazE toxin-antitoxin system that exhibits ribonuclease activity
- mazG: nucleoside triphosphate pyrophosphohydrolase

Enriched processes: regulation of transcription, DNA-templated (GO:0006355, q = 1.6e-02); cellular response to starvation (GO:0009267, q = 3.9e-02); dormancy process (GO:0022611, q = 4.6e-02); regulation of mRNA stability (GO:0043488, q = 4.6e-02)
